Text mining of the figure suggests these Homo sapiens genes: ELF3, TGFB2, TGFB1, TGFB3

Caption: Elf3 in developmental enterocyte differentiation. Elf3, expressed in developing intestinal epithelium, promotes epithelial expression of the TGFβ type II receptor (TGFβRII), probably by directly stimulating TGFβRII promoter acivity. This presumably permits an epithelial response to the differentiating effects of TGFβ, thus promoting epithelial differentiation along the enterocyte lineage. The same pathway also appears to regulate goblet cell terminal differentiation (see text).
Paper: Ets transcription factors in intestinal morphogenesis, homeostasis and disease. Paul Jedlicka, et al. Histol Histopathol. ;23(11):1417-1424. PMC2716142, Fig. 2
Pathway figure: Elf3 in developmental enterocyte differentiation
